Organism: Homo sapiens
Source: HTRIdb
Content: experimentally verified transcription factor binding to human genes, grouped by technique and paper

Electrophoretic Mobility Shift Assay, PMID 11736660 (1):
PCSK6

Transcription factor: ASCL1 (achaete-scute family bHLH transcription factor 1)
